Lactose degradation in Staphylococcus aureus (strain Mu50 / ATCC 700699)

Class: Carbohydrate metabolism

Sub-pathway: D-galactose 6-phosphate and beta-D-glucose from lactose 6-phosphate
Step 1 of 1: 6-phospho-beta-galactosidase, gene lacG (SAV2189), UniProt P67767, EC 3.2.1.85
  a 6-phospho-beta-D-galactoside + H2O = D-galactose 6-phosphate + an alcohol [RHEA:24568]
  Evidence for the pathway: by sequence model
